Organism: Rattus norvegicus
Source: Phospho.ELM

Substrates and sites (6):
- Acaca (acetyl-CoA carboxylase alpha): S79 GLAFHMRSSMSGLHLVKQGRD; S1200 RGNIPTLNRMSFASNLNHYGM; S1215 LNHYGMTHVASVSDVLLDNAF; PMID 2900138, 7915280, 1967580, 8035170
- Hmgcr (3-hydroxy-3-methylglutaryl-CoA reductase): S871 LVRSHMVHNRSKINLQDLQGT; PMID 2369897
- Irs1 (insulin receptor substrate 1): S789 ARHQHLRLSSSSGRLRYTATA; PMID 11598104
- Lipe (lipase E, hormone sensitive type): S865 RLTESMRRSVSEAALAQPEGL; PMID 8506334
- Nos3 (nitric oxide synthase 3): T494 AKGTGITRKKTFKEVANAVKI; S1176 QEVTSRIRTQSFSLQERQLRG; PMID 10025949
- Prkab1 (protein kinase AMP-activated non-catalytic subunit beta 1): S24 QAGHKTPRRDSSGGTKDGDRP; S25 AGHKTPRRDSSGGTKDGDRPK; S108 NNWSKLPLTRSQNNFVAILDL; PMID 9305909

Kinase or kinase group: AMPK group
